# Neostigmine bromide
KEGG compound C08197
Also called: Neo proserine

[Properties]
- Formula: C12H19N2O2. Br
- Exact mass: 302.0630
- Mol weight: 303.20

[Comment]
- Same as: D00995

[Cross-references]
- CAS: 114-80-7
- PubChem: 10396
- ChEBI: 179557
- J-GLOBAL: J139.050C
